Transcription factor: NOS1 (nitric oxide synthase 1)
Species: Homo sapiens
Database: OmniPath curated transcription factor targets

Targets, with the resources that list them (1):
- KLF2 (KLF transcription factor 2): KEGG
